NOLC1 (nucleolar and coiled-body phosphoprotein 1)
Signalling relations curated in SPIKE. Organism: Homo sapiens.

- Upstream: MYC activates (+) NOLC1 by transcription regulation. MYC putative target genes [Zeller 2006, PMID 17093053]
- Upstream: PKA (PRKA) activates (+) NOLC1 by phosphorylation [Chiu 2002, PMID 12167624]
- Downstream: NOLC1 inhibits (-) CK2 by physical interaction, acting on CSNK2A1 [Kim 2006, PMID 17038328]
- Downstream: NOLC1 activates (+) the regulation of MDM2 by TP53 by transcription regulation, acting on TP53 [Hwang 2009, PMID 19541936]
- Interacts with: CK2 (Y2H) [PMID 12396231]; ARRB1 (Y2H) [PMID 17145710, 17353931]; COIL (IP) [PMID 9679133, 16713569, 19381672]; DKC1 [PMID 8702624]; ARRB2 (Y2H) [PMID 17145710, 17353931]; CEBPA [PMID 8972203]; MED19 (Y2H) [PMID 17145710]; CSNK2A1 (IP) [PMID 18790693]; YWHAZ (Y2H) [PMID 15161933, 17145710, 17353931]; YWHAG (Y2H) [PMID 15324660, 17145710]; POLR1A (IP) [PMID 10567578]; CSNK2B (IP) [PMID 9013635, 16713569, 17038328]